WRKY Transcription Factor Response to High-Temperature Stress
WRKY Transcription Factor Response to High-Temperature Stress. Zhuoya Cheng, et al. Plants (Basel). 2021 Oct;10(10):2211. PMC8541500, F3

Model of WRKY TF responses to high-temperature stress in plants. The signaling pathway of plant WRKY TF responses to high-temperature stress is summarized. High-temperature environmental signals can trigger the activation of the MAPK signaling cascade and induce WRKY TFs to interact with target genes and related proteins. In addition, the signal can also promote an increase in intracellular Ca2+ levels, promote the binding of CaM to specific WRKY proteins, and change the transcriptional regulatory activity of WRKY proteins. Finally, the activation of the response to high-temperature stress occurs through ROS, hormones or other signaling pathways.
